L-homocysteine biosynthesis in Brucella abortus (strain S19)

Class: Amino-acid biosynthesis

Sub-pathway: L-homocysteine from S-adenosyl-L-homocysteine
Step 1 of 1: Adenosylhomocysteinase, gene ahcY (BAbS19_I19640), UniProt B2S994, EC 3.13.2.1
  S-adenosyl-L-homocysteine + H2O = L-homocysteine + adenosine [RHEA:21708]
  Cofactors: NAD(+)
  Location: Cytoplasm
  Function: May play a key role in the regulation of the intracellular concentration of adenosylhomocysteine.
  Evidence for the pathway: by sequence model
